MNXR187262: reaction in the MetaNetX namespace

Reaction: 2-(3,4-dihydroxyphenyl)-2,5,7-trihydroxy-2,3-dihydro-4H-chromen-4-one (MNXM114443) + Flavin (MNXM729101) + H2O (WATER) = (S)-eriodictyol (MNXM1326) + Reduced flavin (MNXM728242) + O2 (MNXM735438)
Not balanced or not checked.
Compounds:
- 2-(3,4-dihydroxyphenyl)-2,5,7-trihydroxy-2,3-dihydro-4H-chromen-4-one (MNXM114443; chebi:142228), C15H12O7, charge 0, SMILES O=C1CC(O)(C2=CC(O)=C(O)C=C2)OC2=C1C(O)=CC(O)=C2
- Flavin (MNXM729101; seedM:cpd11630), C12H9N4O2*, charge 0, SMILES [*]N1C2=CC(C)=C(C)C=C2N=C2C(=O)NC(=O)N=C21
- H2O (WATER; mnx:WATER), H2O, charge 0, SMILES [H]O[H]
- (S)-eriodictyol (MNXM1326; chebi:28412), C15H12O6, charge 0, SMILES O=C1C[C@@H](C2=CC(O)=C(O)C=C2)OC2=C1C(O)=CC(O)=C2
- Reduced flavin (MNXM728242; seedM:cpd21035), C12H11N4O2*, charge 0, SMILES [*]N1C2=CC(C)=C(C)C=C2NC2C(=O)NC(=O)N=C21
- O2 (MNXM735438; chebi:15379), O2, charge 0, SMILES O=O

The same reaction in each source database:
- ModelSEED rxn47092: O2 + Eriodictyol + Reduced flavin = H2O + H+ + Flavin + 2-hydroxyeriodictyol
